Text mining of the figure suggests these Mus musculus genes: Acc, Fas, Scd1, Scd2, Ipp, Cyp51

Caption: The cholesterol and triglyceride-phospholipid biosynthesis pathways. The genes in green were found to be decreased in the inducible Huntington disease cell model by microarray analysis; the genes in blue were not present on the microarray filters. All of the genes bearing an SRE in their promoter, and regulated by sterol regulatory element binding proteins (SREBP), are tagged with a red asterisk. Sterol C14-reductase, sterol C4-methyl oxidase, NAD(P)H steroid dehydrogenase, 17β-hydroxysteroid dehydrogenase-7, 3β-hydroxysteroid-Δ-Δ-isomerase, sterol C-5-desaturase and desmosterol reductase, localized between Cyp51 and 7DHCRed, are likely also SREBP-dependent genes. The triglyceride-phospholipid biosynthetic pathway has not yet been carefully analysed in Huntington disease but, based on the findings from Sipione et al. herein summarized, it may well be affected. From
Paper: Altered Cholesterol and Fatty Acid Metabolism in Huntington Disease. Robert C. Block, et al. J Clin Lipidol. ;4(1):17-23. PMC2926984, Fig. 1
Pathway figure: The cholesterol and triglyceride-phospholipid biosynthesis pathways
